Control of aging by the renin–angiotensin system: a review of C. elegans, Drosophila, and mammals
Control of aging by the renin–angiotensin system: a review of C. elegans, Drosophila, and mammals. Brian M. Egan, et al. Front Pharmacol. 2022;13:938650. PMC9518657, F1

Pharmacological inhibition of the renin–angiotensin system influences aging in C. elegans, Drosophila, and mammals. (A) The RAS pathway in mammals; the ACE inhibitor Enalapril and angiotensin II type-1 receptor blocker Losartan are FDA-approved drugs that control aging in non-human mammals (see ). AGT, Angiotensinogen; Ang I, Angiotensin I; ACE, Angiotensin-converting enzyme; Ang II, Angiotensin II; AGT1R, Angiotensin II type-1 receptor; ACE2, Angiotensin-converting enzyme 2; Ang 1-7, Angiotensin (1-7); MasR, Mas Receptor. (B) The FDA-approved ACE-inhibitor drug Captopril inhibits acn-1, the only C. elegans ACE homolog, to control aging (). ACN-1, Angiotensin-converting enzyme-like non-peptidase. (C) The FDA-approved ACE inhibitor drug Lisinopril inhibits Ance, the Drosophila ACE homolog, to control aging (). Ance, ANgiotensin-converting enzyme. Blue, ACE and its homologs ACE2, Ance, and ACN-1; red, ACE inhibitors (Captopril, Enalapril, Lisinopril) or ARBs (Losartan), which have been shown to influence aging.

Automatic matches of the figure's words to Homo sapiens gene names (unchecked): AGT, ACE, ACE2
